MEK/ERK signaling is a critical regulator of high-risk human papillomavirus oncogene expression revealing therapeutic targets for HPV-induced tumors
MEK/ERK signaling is a critical regulator of high-risk human papillomavirus oncogene expression revealing therapeutic targets for HPV-induced tumors. Adrian J. Luna, et al. PLoS Pathog. 2021 Jan;17(1):e1009216. PMC7857559, F10

A working model depicting the coordination of MEK/ERK signaling and hr-HPV E6/E7 oncoprotein expression leading to progressive loss of differentiation in early to late hr-HPV(+) neoplastic progression (adapted from []). (A) EGFR/MEK/ERK signaling in the basal layer is important for hr-HPV oncogene expression, which feeds back into enhancing ERK1/2 signaling and dampening terminal differentiation. In contrast, suppressed EGFR/MEK/ERK signaling in the suprabasal layers leads to reduced E6/E7 oncogene expression, permitting epithelial differentiation and expression of hr-HPV late proteins in LSIL. (B) Consistent with our data and reports that EGFR signaling and levels of p-ERK1/2 increase concomitant with HPV oncogene expression during progression from LSIL to HSIL, we find EGFR stimulation enhances E6/E7 oncogene expression. Our data predict that shifting the balance toward increased ERK1/2 signaling in suprabasal layers would cause increased E6/E7 oncogene expression and further loss of differentiation, fostering heightened neoplastic phenotypes in HSIL. Greater p-ERK1/2 signaling may result from cell-intrinsic alterations in upstream activators of ERK, or from cell-extrinsic factors often epidemiologically considered as risk-factors with hr-HPV infections progressing to HSIL and cancers. See the for specifics on how estrogen, tobacco smoke, nitric oxide, epithelial wounding and Chlamydia trachomatis infection (infx.) contribute to enhanced p-ERK1/2 signaling in the context of an hr-HPV infection and may serve to enhance cellular transformation and neoplastic progression.

Candidate Homo sapiens genes, from OCR of the figure and alias matching: MAPK3, MAPK1, EIF2AK3, EGFR, MAP2K1, MAP2K2
